# sequestosome 1
KEGG ortholog K14381
Symbol: SQSTM1

[Pathways]
* Mitophagy - animal (map04137)
* Autophagy - animal (map04140)
* Necroptosis (map04217)
* Cellular senescence (map04218)
* Osteoclast differentiation (map04380)
* Amyotrophic lateral sclerosis (map05014)
* Pathways of neurodegeneration - multiple diseases (map05022)
* Shigellosis (map05131)
* Fluid shear stress and atherosclerosis (map05418)

[Diseases]
* Paget disease of bone (H00437)
* Distal myopathy (H00594)
* Frontotemporal dementia and amyotrophic lateral sclerosis (H02342)
* Distal myopathy with rimmed vacuoles (H02586)

[Functional classification]
* KEGG Orthology (KO) > Brite Hierarchies > Protein families: genetic information processing > Membrane trafficking
* KEGG Orthology (KO) > Brite Hierarchies > Protein families: genetic information processing > Mitochondrial biogenesis
* KEGG Orthology (KO) > Brite Hierarchies > Protein families: signaling and cellular processes > Exosome
* Membrane trafficking > Autophagy > Mitophagy > Cargo receptors
* Membrane trafficking > Autophagy > Pexophagy > Cargo receptors
* Membrane trafficking > Autophagy > Aggrephagy > Cargo receptors
* Membrane trafficking > Autophagy > Xenophagy > Cargo receptors
* Membrane trafficking > Autophagy > ER-phagy > ER-phagy recepters
* Membrane trafficking > Autophagy > Other autophagy associated proteins > Midbophagy
* Mitochondrial biogenesis > Mitochondrial quality control factors > Mitophagy factors > Parkin-dependent mechanism factors
* Exosome > Exosomal proteins > Exosomal proteins of other body fluids (saliva and urine)

[Genes in model organisms]
* Homo sapiens (human): SQSTM1
* Mus musculus (house mouse): Sqstm1
* Rattus norvegicus (rat): Sqstm1
* Danio rerio (zebrafish): sqstm1

[References]
* Yip KH et al. p62 ubiquitin binding-associated domain mediated the receptor activator of nuclear factor-kappaB ligand-induced osteoclast formation: a new insight into the pathogenesis of Paget's disease of bone. Am J Pathol 169:503-14 (2006) doi:10.2353/ajpath.2006.050960
* Devergne O et al. A novel interleukin-12 p40-related protein induced by latent Epstein-Barr virus infection in B lymphocytes. J Virol 70:1143-53 (1996) PMID:8551575
